# biofilm PGA synthesis protein PgaA
KEGG ortholog K11935
Symbol: pgaA

## Pathways
Biofilm formation - Escherichia coli (map02026)

## Genes in model organisms
Escherichia coli K-12 MG1655: pgaA

## References
Itoh Y et al. Roles of pgaABCD genes in synthesis, modification, and export of the Escherichia coli biofilm adhesin poly-beta-1,6-N-acetyl-D-glucosamine. J Bacteriol 190:3670-80 (2008) doi:10.1128/JB.01920-07
Choi AH et al. The pgaABCD locus of Acinetobacter baumannii encodes the production of poly-beta-1-6-N-acetylglucosamine, which is critical for biofilm formation. J Bacteriol 191:5953-63 (2009) doi:10.1128/JB.00647-09
